Relations of Homo sapiens INPP5J in Comparative Toxicogenomics Database, through Pathway Commons

INPP5J is affected by 17beta-estradiol [PMID 31614463]; 5-aza-2'-deoxycytidine [PMID 23300844]; acrylamide [PMID 32763439]; aristolochic acid A [PMID 33212167]; benzo[a]pyrene [PMID 27901495, 30157460, 32234424]; cisplatin [PMID 23300844, 27392435]; doxorubicin [PMID 29803840]; niclosamide [PMID 36318118]; sulforaphane [PMID 31838189]; testosterone [PMID 33359661].